captafol
Danio rerio, Comparative Toxicogenomics Database, MeSH C001614

Captafol results in increased expression of mRNA:
- vtg1, vtg2 (PMID 33352482)
